Relations of Homo sapiens FAM27D1 in Comparative Toxicogenomics Database, through Pathway Commons

FAM27D1 is affected by formaldehyde [PMID 23649840].